Reaction: Unknown (MNXM1104963) + phosphate (MNXM9) = (2R)-2,3-bisphosphoglycerate (MNXM892) + H2O (WATER)
Not balanced or not checked.
Compounds:
- Unknown (MNXM1104963; sabiorkM:7)
- phosphate (MNXM9; chebi:43474), HO4P, charge -2, SMILES [H]OP(=O)([O-])[O-]
- (2R)-2,3-bisphosphoglycerate (MNXM892; chebi:58248), C3H3O10P2, charge -5, SMILES O=C([O-])[C@@H](COP(=O)([O-])[O-])OP(=O)([O-])[O-]
- H2O (WATER; mnx:WATER), H2O, charge 0, SMILES [H]O[H]

The same reaction in each source database:
- SABIO-RK: H2O + 2,3-Bisphosphoglycerate = Unknown + Phosphate

Names: sugar-phosphatase
EC numbers: 3.1.3.23 (sugar-phosphatase)
Source identifiers: SABIO-RK 9963
MetaNetX MNXR144492
